Relations of Homo sapiens LMTK2 in Comparative Toxicogenomics Database, through Pathway Commons
Pathway Commons computed the links between genes from records about chemicals. Many just mean that two genes share a chemical or a treatment in the cited papers.

LMTK2 has its state changed by AQP7 [PMID 11972053, 32406909]; AQP9 [PMID 11972053, 19341753, 32406909]; AS3MT [PMID 28537708, 32406909]; CTSL [PMID 23968587, 32406909]; GSTO1 [PMID 16930657, 32406909]; PNP [PMID 12928150, 19248796, 32406909]; SLCO1B1 [PMID 16479312, 32406909].
LMTK2 is affected by Copper [PMID 24690739]; FR900359 [PMID 37730182]; Lactic Acid [PMID 30851411]; arsenite(3-) [PMID 32406909]; benzo[a]pyrene [PMID 27901495]; caffeine [PMID 35688186]; cobalt dichloride [PMID 19320972]; copper(II) sulfate [PMID 19549813]; dicrotophos [PMID 28302478]; disulfiram [PMID 24690739]; leflunomide [PMID 28988120]; methyl methanesulfonate [PMID 23649840]; ozone [PMID 35430440]; urethane [PMID 28818685]; valproic acid [PMID 23179753, 29154799].
LMTK2 is in a complex with G3BP1.